Pathway figure: Approaches to investigating synthetic lethal interactions
Paper: Approaches to Identifying Synthetic Lethal Interactions in Cancer. Jordan M. Thompson, et al. Yale J Biol Med. 2015 Jun;88(2):145-155. PMC4445436, F3

Caption: Approaches to investigating synthetic lethal interactions. A) Chemical library screens are conducted using matched cell lines in a plate format wherein each drug is dosed separately to both lines. Fluorescence intensity from GFP or EYFP labeled cell lines can be used as a surrogate for cell count to make the assay high-throughput. B) siRNA library screens are also conducted in a plate format. Libraries are often custom ordered with individual siRNAs or siRNA pools and transfection reagent contained in each well. The matched cell lines can then be plated and following incubation analyzed in parallel using a high-throughput method like Cell Titer-Glo. Hits from screens performed using the plate format (A and B) are identified by comparing the normalized values of each well between the two matched cell lines. A hit, indicated by the red arrows, kills cancer cells while sparing the matched cell line (simulated normal tissue). C) The shRNA library approach is most often performed by transducing matched cell lines with a shRNA viral pool, although plated approaches can be conducted similar to the siRNA library approach. The pooled approach is more conducive for studying multiple cell lines and relies on deep sequencing analysis to identify hits. A hit is identified by identifying shRNAs that are lost after library transduction in cancer cell lines and present in matched (normal) cell lines, since synthetic lethal interactions will result in the cells death. Once hits have been identified and validated in each screen, the approaches A, B, C split. With a chemical library screen (A) in vivo studies can be readily initiated while the investigation into the molecular pathway is conducted. For siRNA and shRNA screens (B, C), in vivo studies can also be initiated using RNAi constructs while small molecules are developed.
